ROS Detoxification in Escherichia coli W
Subsystem of iEC1364_W, a genome-scale metabolic model of Escherichia coli W. It holds 2 reactions and 4 genes.
The model file names no subsystems; reactions are grouped by the subsystem or pathway that their identifiers have in BiGG, VMH, KEGG or MetaCyc, so a group may be only a fragment of its pathway.

reaction | equation | compartment | EC | gene rule | PMID
Catalase | 2 Hydrogen peroxide => 2 H2O + O2 | cytosol | 1.11.1.21, 1.11.1.6 | katE or katG | - Closed in the default model.
Superoxide dismutase | 2 H+ + 2 Superoxide anion => Hydrogen peroxide + O2 | cytosol | 1.15.1.1 | sodA or sodB | - Closed in the default model.

Genes: katE, katG, sodA, sodB